Protein Kinase R in Bacterial Infections: Friend or Foe?
Protein Kinase R in Bacterial Infections: Friend or Foe?. Robin Smyth, et al. Front Immunol. 2021;12:702142. PMC8297547, F1

Signaling pathways regulated by PKR to control immune cell functions. PKR regulates downstream effectors such as IPS-1, IKK, and MKK to activate IRF3, NF-κB, and the MAP kinases JNK and p38, respectively. IRF3 induces transcription of IFNβ, whereas NF-κB induces transcription of pro-inflammatory cytokines such as TNFα, IL-1β, and IL-6. Active JNK and p38 trigger c-Jun and ATF2 activation, respectively, which also induce transcription of pro-inflammatory cytokines. PKR also plays a role in induction of pyroptosis via activation of the NLRP1, AIM2, NLRP3, and NLRC4 inflammasomes. Phosphorylation of EIF2α by PKR leads to increased translation of ATF4, which then increases expression of CHOP. ATF4 and CHOP trigger activation of autophagy by inducing transcription of essential autophagy genes. In addition, CHOP promotes apoptosis during periods of prolonged cellular stress. PKR can also induce apoptosis independently of EIF2α phosphorylation via activation of the FADD/caspase-8/caspase-3 pathway. Created with BioRender.com.

Possible Homo sapiens genes, matched automatically to the figure's text: NLRP1, NLRP3, AIM2, NLRC4, IRF3, IL1B, ATF2, EIF2A, ATF4, FADD
Possible Mus musculus genes, matched automatically to the figure's text: Nlrp3, Aim2, Nlrc4, Irf3, Atf2, Eif2a, Atf4, Fadd
